A drug

Properties
* Formula: C230H300N74O122P19S13. 19Na
* Exact mass: 7490.8986
* Mol weight: 7495.45
* Type: Antisense oligonucleotide

Efficacy
* Translation inhibitor

Targets
* HTT* [HSA_VAR:3064v1] (mRNA)

Pathways of the targets
* Huntington disease (hsa05016)

Name of this drug: Tominersen sodium (JAN)
KEGG drug D12012

Classification
* Target-based classification of drugs > Not elsewhere classified > Organismal systems > Nervous system > HTT* [HSA_VAR:3064v1]

Comment
* Treatment of Huntington's disease
* Chemical structure group: DG03151

Cross-references
* CAS: 2413798-62-4
* PubChem: 497620425
